Organism: Clostridium botulinum (strain Langeland / NCTC 10281 / Type F)

Sub-pathway: AMP from ADP
Step 1 of 1: Adenylate kinase, gene adk (CLI_3642), UniProt A7GJ53, EC 2.7.4.3
  AMP + ATP = 2 ADP [RHEA:12973]
  Location: Cytoplasm
  Evidence for the pathway: by sequence model

Sub-pathway: AMP from adenine
Step 1 of 1: Adenine phosphoribosyltransferase, gene apt (CLI_3119), UniProt A7GHS8, EC 2.4.2.7
  AMP + diphosphate = 5-phospho-alpha-D-ribose 1-diphosphate + adenine [RHEA:16609]
  Location: Cytoplasm
  Function: Catalyzes a salvage reaction resulting in the formation of AMP, that is energically less costly than de novo synthesis.
  Evidence for the pathway: by sequence model

Pathway: AMP biosynthesis via salvage pathway (purine metabolism) in Clostridium botulinum (strain Langeland / NCTC 10281 / Type F).
